Organism: Homo sapiens
Source: CollecTRI2
Regulator class: candidate transcription cofactor
Content: signed links from curated resources and from text mining of abstracts (ExTRI2); counts in brackets are statements of an increase or a decrease

Activated targets (1):
- IGLL5 (immunoglobulin lambda like polypeptide 5): ExTRI2; PMID 31986311

Regulator: UBN1 (ubinuclein 1)
